1,2-Dihydroxybenzene-3,5-Disulfonic Acid Disodium Salt
Homo sapiens, Comparative Toxicogenomics Database, MeSH D014013

1,2-Dihydroxybenzene-3,5-Disulfonic Acid Disodium Salt results in increased activity of protein:
- NFKB1, RELA (PMID 17395010)
- CDK2 (PMID 22785532)

1,2-Dihydroxybenzene-3,5-Disulfonic Acid Disodium Salt results in increased expression of protein:
- CXCL1 (PMID 17395010)
- NDRG1 (PMID 11006124)
- PLK4 (PMID 22785532)

1,2-Dihydroxybenzene-3,5-Disulfonic Acid Disodium Salt results in increased phosphorylation of protein:
- H2AX (PMID 22785532)

1,2-Dihydroxybenzene-3,5-Disulfonic Acid Disodium Salt results in decreased activity of protein:
- IL24 (PMID 14678967)

1,2-Dihydroxybenzene-3,5-Disulfonic Acid Disodium Salt results in increased expression of mRNA:
- NDRG1 (PMID 11006124)

1,2-Dihydroxybenzene-3,5-Disulfonic Acid Disodium Salt affects the localization of protein:
- NFE2L2 (PMID 22564156)

Interactions in context:
- 1,2-Dihydroxybenzene-3,5-Disulfonic Acid Disodium Salt inhibits the reaction [Glucose promotes the reaction [AGT protein results in increased phosphorylation of JAK2 protein]] (PMID 15677497)
- 1,2-Dihydroxybenzene-3,5-Disulfonic Acid Disodium Salt inhibits the reaction [Bortezomib results in increased expression of ATF4 protein] (PMID 15509775)
- 1,2-Dihydroxybenzene-3,5-Disulfonic Acid Disodium Salt inhibits the reaction [melamine results in increased expression of BAD protein] (PMID 22915474)
- 1,2-Dihydroxybenzene-3,5-Disulfonic Acid Disodium Salt inhibits the reaction [melamine results in increased expression of BAX protein] (PMID 22915474)
- 1,2-Dihydroxybenzene-3,5-Disulfonic Acid Disodium Salt inhibits the reaction [4(2'-aminoethyl)amino-1,8-dimethylimidazo(1,2-a)quinoxaline results in decreased expression of BCL2 protein] (PMID 17395010)
- 1,2-Dihydroxybenzene-3,5-Disulfonic Acid Disodium Salt inhibits the reaction [9-bromo-5-(4,5-dimethoxy-1,3-dihydroisobenzofuran-1-yl)-4-methoxy-6-methyl-5,6,7,8-tetrahydro-(1,3)-dioxolo(4,5-g)isoquinoline results in increased expression of BECN1 protein] (PMID 20404319)
- 1,2-Dihydroxybenzene-3,5-Disulfonic Acid Disodium Salt inhibits the reaction [Rotenone results in increased expression of BECN1 protein] (PMID 18032788)
- 1,2-Dihydroxybenzene-3,5-Disulfonic Acid Disodium Salt inhibits the reaction [Thenoyltrifluoroacetone results in increased expression of BECN1 protein] (PMID 18032788)
- 1,2-Dihydroxybenzene-3,5-Disulfonic Acid Disodium Salt affects the reaction [Bortezomib results in increased cleavage of CASP3 protein] (PMID 15509775)
- 1,2-Dihydroxybenzene-3,5-Disulfonic Acid Disodium Salt inhibits the reaction [4-nerolidylcatechol results in increased cleavage of CASP3 protein] (PMID 22372875)
- 1,2-Dihydroxybenzene-3,5-Disulfonic Acid Disodium Salt inhibits the reaction [5-methylselenylmethyl-2'-deoxyuridine results in increased cleavage of and results in increased activity of CASP3 protein] (PMID 22002103)
- 1,2-Dihydroxybenzene-3,5-Disulfonic Acid Disodium Salt inhibits the reaction [5-phenylselenylmethyl-2'-deoxyuridine results in increased cleavage of and results in increased activity of CASP3 protein] (PMID 22002103)
- 1,2-Dihydroxybenzene-3,5-Disulfonic Acid Disodium Salt inhibits the reaction [melamine results in increased cleavage of CASP3 protein] (PMID 22915474)
- 1,2-Dihydroxybenzene-3,5-Disulfonic Acid Disodium Salt inhibits the reaction [N,N-dimethylphytosphingosine results in increased activity of CASP8 protein] (PMID 19481559)
- 1,2-Dihydroxybenzene-3,5-Disulfonic Acid Disodium Salt affects the reaction [Bortezomib results in increased cleavage of CASP9 protein] (PMID 15509775)
- 1,2-Dihydroxybenzene-3,5-Disulfonic Acid Disodium Salt inhibits the reaction [4-nerolidylcatechol results in increased cleavage of CASP9 protein] (PMID 22372875)
- 1,2-Dihydroxybenzene-3,5-Disulfonic Acid Disodium Salt inhibits the reaction [5-methylselenylmethyl-2'-deoxyuridine results in increased cleavage of CASP9 protein] (PMID 22002103)
- 1,2-Dihydroxybenzene-3,5-Disulfonic Acid Disodium Salt inhibits the reaction [5-phenylselenylmethyl-2'-deoxyuridine results in increased cleavage of CASP9 protein] (PMID 22002103)
- 1,2-Dihydroxybenzene-3,5-Disulfonic Acid Disodium Salt inhibits the reaction [melamine results in increased cleavage of CASP9 protein] (PMID 22915474)
- 1,2-Dihydroxybenzene-3,5-Disulfonic Acid Disodium Salt inhibits the reaction [melamine results in increased expression of CCL2 mRNA] (PMID 22915474)
- 1,2-Dihydroxybenzene-3,5-Disulfonic Acid Disodium Salt inhibits the reaction [nickel chloride results in decreased expression of CDH1 protein] (PMID 22648416)
- 1,2-Dihydroxybenzene-3,5-Disulfonic Acid Disodium Salt inhibits the reaction [Arsenic Trioxide results in increased expression of CDKN1A mRNA] (PMID 22532027)
- 1,2-Dihydroxybenzene-3,5-Disulfonic Acid Disodium Salt inhibits the reaction [Bortezomib results in increased localization of CTSB protein] (PMID 16446371)
- 1,2-Dihydroxybenzene-3,5-Disulfonic Acid Disodium Salt inhibits the reaction [melamine results in increased expression of FN1 mRNA] (PMID 22915474)
- 1,2-Dihydroxybenzene-3,5-Disulfonic Acid Disodium Salt inhibits the reaction [melamine results in increased expression of FN1 protein] (PMID 22915474)
- 1,2-Dihydroxybenzene-3,5-Disulfonic Acid Disodium Salt inhibits the reaction [nickel chloride results in increased expression of FN1 protein] (PMID 22648416)
- 1,2-Dihydroxybenzene-3,5-Disulfonic Acid Disodium Salt inhibits the reaction [9-bromo-5-(4,5-dimethoxy-1,3-dihydroisobenzofuran-1-yl)-4-methoxy-6-methyl-5,6,7,8-tetrahydro-(1,3)-dioxolo(4,5-g)isoquinoline results in increased phosphorylation of H2AX protein] (PMID 22785532)
- 1,2-Dihydroxybenzene-3,5-Disulfonic Acid Disodium Salt inhibits the reaction [nickel chloride results in increased expression of HIF1A protein] (PMID 22648416)
- 1,2-Dihydroxybenzene-3,5-Disulfonic Acid Disodium Salt inhibits the reaction [Cadmium Chloride results in increased activity of HMOX1 protein] (PMID 20934533)
- 1,2-Dihydroxybenzene-3,5-Disulfonic Acid Disodium Salt inhibits the reaction [Cadmium Chloride results in increased expression of HMOX1 mRNA] (PMID 20934533)
- 1,2-Dihydroxybenzene-3,5-Disulfonic Acid Disodium Salt inhibits the reaction [Cadmium Chloride results in increased expression of HMOX1 protein] (PMID 20934533)
- 1,2-Dihydroxybenzene-3,5-Disulfonic Acid Disodium Salt inhibits the reaction [phenethyl isothiocyanate results in increased expression of HMOX1 protein] (PMID 26945724)
- 1,2-Dihydroxybenzene-3,5-Disulfonic Acid Disodium Salt inhibits the reaction [Zinc results in increased expression of HMOX1 mRNA] (PMID 22564156)
- 1,2-Dihydroxybenzene-3,5-Disulfonic Acid Disodium Salt inhibits the reaction [[IGF1 protein co-treated with Estradiol] results in increased expression of JUN protein] (PMID 17458902)
- 1,2-Dihydroxybenzene-3,5-Disulfonic Acid Disodium Salt inhibits the reaction [[IGF1 protein co-treated with Estradiol] results in increased phosphorylation of IRS1 protein] (PMID 17458902)
- 1,2-Dihydroxybenzene-3,5-Disulfonic Acid Disodium Salt inhibits the reaction [[IGF1 protein co-treated with Estradiol] results in increased phosphorylation of MAPK1 protein] (PMID 17458902)
- 1,2-Dihydroxybenzene-3,5-Disulfonic Acid Disodium Salt inhibits the reaction [[IGF1 protein co-treated with Estradiol] results in increased phosphorylation of MAPK3 protein] (PMID 17458902)
- 1,2-Dihydroxybenzene-3,5-Disulfonic Acid Disodium Salt inhibits the reaction [IL1B protein results in increased expression of MMP1 protein] (PMID 16987005)
- 1,2-Dihydroxybenzene-3,5-Disulfonic Acid Disodium Salt inhibits the reaction [melamine results in increased expression of IL6 mRNA] (PMID 22915474)
- 1,2-Dihydroxybenzene-3,5-Disulfonic Acid Disodium Salt inhibits the reaction [[Apigenin results in increased abundance of Reactive Oxygen Species] which results in increased phosphorylation of and results in increased activity of MAPK1 protein] (PMID 19647729)
- 1,2-Dihydroxybenzene-3,5-Disulfonic Acid Disodium Salt inhibits the reaction [Patulin results in increased phosphorylation of MAPK1 protein] (PMID 17090621)
- 1,2-Dihydroxybenzene-3,5-Disulfonic Acid Disodium Salt inhibits the reaction [[Apigenin results in increased abundance of Reactive Oxygen Species] which results in increased phosphorylation of and results in increased activity of MAPK3 protein] (PMID 19647729)
- 1,2-Dihydroxybenzene-3,5-Disulfonic Acid Disodium Salt inhibits the reaction [Patulin results in increased phosphorylation of MAPK3 protein] (PMID 17090621)
- 1,2-Dihydroxybenzene-3,5-Disulfonic Acid Disodium Salt inhibits the reaction [Acrolein results in increased expression of MMP9 protein] (PMID 19371603)
- 1,2-Dihydroxybenzene-3,5-Disulfonic Acid Disodium Salt inhibits the reaction [Oxygen affects the localization of MRTFA protein] (PMID 23517783)
- 1,2-Dihydroxybenzene-3,5-Disulfonic Acid Disodium Salt inhibits the reaction [Nickel results in decreased expression of [NOS3 protein binds to NOS3 protein]] (PMID 23788629)
- 1,2-Dihydroxybenzene-3,5-Disulfonic Acid Disodium Salt inhibits the reaction [5-methylselenylmethyl-2'-deoxyuridine results in increased cleavage of PARP1 protein] (PMID 22002103)
- 1,2-Dihydroxybenzene-3,5-Disulfonic Acid Disodium Salt inhibits the reaction [5-phenylselenylmethyl-2'-deoxyuridine results in increased cleavage of PARP1 protein] (PMID 22002103)
- 1,2-Dihydroxybenzene-3,5-Disulfonic Acid Disodium Salt inhibits the reaction [4-nerolidylcatechol results in increased expression of PMAIP1 protein] (PMID 22372875)
- 1,2-Dihydroxybenzene-3,5-Disulfonic Acid Disodium Salt inhibits the reaction [Oxygen results in increased activity of RHOA protein] (PMID 21439370)
- 1,2-Dihydroxybenzene-3,5-Disulfonic Acid Disodium Salt inhibits the reaction [manganese chloride results in increased expression of SOD2 mRNA] (PMID 10328827)
- 1,2-Dihydroxybenzene-3,5-Disulfonic Acid Disodium Salt inhibits the reaction [manganese chloride results in increased expression of SOD2 protein] (PMID 10328827)
- 1,2-Dihydroxybenzene-3,5-Disulfonic Acid Disodium Salt inhibits the reaction [melamine results in increased expression of TGFB1 mRNA] (PMID 22915474)
- 1,2-Dihydroxybenzene-3,5-Disulfonic Acid Disodium Salt inhibits the reaction [melamine results in increased expression of TGFB1 protein] (PMID 22915474)
- 1,2-Dihydroxybenzene-3,5-Disulfonic Acid Disodium Salt inhibits the reaction [melamine results in increased expression of VCAM1 mRNA] (PMID 22915474)

Effects on cell and tissue processes:
- 1,2-Dihydroxybenzene-3,5-Disulfonic Acid Disodium Salt inhibits the reaction [Oxygen results in increased actin filament organization], in Lung, Cell Line (PMID 23517783)
- 1,2-Dihydroxybenzene-3,5-Disulfonic Acid Disodium Salt inhibits the reaction [4(2'-aminoethyl)amino-1,8-dimethylimidazo(1,2-a)quinoxaline results in increased apoptotic process], in Skin, Cell Line, Tumor (PMID 17395010)
- 1,2-Dihydroxybenzene-3,5-Disulfonic Acid Disodium Salt inhibits the reaction [5-methylselenylmethyl-2'-deoxyuridine results in increased apoptotic process], in HL-60 Cells (PMID 22002103)
- 1,2-Dihydroxybenzene-3,5-Disulfonic Acid Disodium Salt inhibits the reaction [5-phenylselenylmethyl-2'-deoxyuridine results in increased apoptotic process], in HL-60 Cells (PMID 22002103)
- 1,2-Dihydroxybenzene-3,5-Disulfonic Acid Disodium Salt inhibits the reaction [flavone results in increased apoptotic process], in HT29 Cells (PMID 15289867)
- 1,2-Dihydroxybenzene-3,5-Disulfonic Acid Disodium Salt inhibits the reaction [flavone results in increased apoptotic process], in Colon, Cell Line, Tumor (PMID 15289867)
- [1,2-Dihydroxybenzene-3,5-Disulfonic Acid Disodium Salt results in decreased activity of Superoxides] inhibits the reaction [Nitric Oxide results in increased apoptotic process], in Megakaryocytes, Cell Line (PMID 10828028)
- [1,2-Dihydroxybenzene-3,5-Disulfonic Acid Disodium Salt results in decreased activity of Superoxides] inhibits the reaction [[S-Nitrosoglutathione results in increased abundance of Nitric Oxide] which results in increased apoptotic process], in Megakaryocytes, Cell Line (PMID 10828028)
- 1,2-Dihydroxybenzene-3,5-Disulfonic Acid Disodium Salt inhibits the reaction [O(2)-(2,4-dinitrophenyl) 1-((4-ethoxycarbonyl)piperazin-1-yl)diazen-1-ium-1,2-diolate results in decreased cell population proliferation], in Lung, Cell Line, Tumor (PMID 20962031)
- 1,2-Dihydroxybenzene-3,5-Disulfonic Acid Disodium Salt inhibits the reaction [9-bromo-5-(4,5-dimethoxy-1,3-dihydroisobenzofuran-1-yl)-4-methoxy-6-methyl-5,6,7,8-tetrahydro-(1,3)-dioxolo(4,5-g)isoquinoline results in increased cellular response to DNA damage stimulus], in Prostate, Cell Line, Tumor (PMID 22785532)
- 1,2-Dihydroxybenzene-3,5-Disulfonic Acid Disodium Salt inhibits the reaction [[9-bromo-5-(4,5-dimethoxy-1,3-dihydroisobenzofuran-1-yl)-4-methoxy-6-methyl-5,6,7,8-tetrahydro-(1,3)-dioxolo(4,5-g)isoquinoline results in increased cellular response to DNA damage stimulus] which results in increased phosphorylation of H2AX protein], in Prostate, Cell Line, Tumor (PMID 22785532)
- 1,2-Dihydroxybenzene-3,5-Disulfonic Acid Disodium Salt inhibits the reaction [Doxorubicin results in decreased cellular response to hydroperoxide], in Lung, Epithelial Cells, Cell Line, Tumor (PMID 26607004)
- 1,2-Dihydroxybenzene-3,5-Disulfonic Acid Disodium Salt inhibits the reaction [Doxorubicin results in decreased cellular response to hydroperoxide], in Hep G2 Cells (PMID 26607004)
- 1,2-Dihydroxybenzene-3,5-Disulfonic Acid Disodium Salt inhibits the reaction [[Doxorubicin results in decreased cellular response to hydroperoxide] which results in increased abundance of Peroxides], in Lung, Epithelial Cells, Cell Line, Tumor (PMID 26607004)
- 1,2-Dihydroxybenzene-3,5-Disulfonic Acid Disodium Salt inhibits the reaction [[Doxorubicin results in decreased cellular response to hydroperoxide] which results in increased abundance of Peroxides], in Hep G2 Cells (PMID 26607004)
- 1,2-Dihydroxybenzene-3,5-Disulfonic Acid Disodium Salt inhibits the reaction [doxorubicin-transferrin conjugate results in decreased cellular response to hydroperoxide], in Lung, Epithelial Cells, Cell Line, Tumor (PMID 26607004)
- 1,2-Dihydroxybenzene-3,5-Disulfonic Acid Disodium Salt inhibits the reaction [doxorubicin-transferrin conjugate results in decreased cellular response to hydroperoxide], in Hep G2 Cells (PMID 26607004)
- 1,2-Dihydroxybenzene-3,5-Disulfonic Acid Disodium Salt inhibits the reaction [[doxorubicin-transferrin conjugate results in decreased cellular response to hydroperoxide] which results in increased abundance of Peroxides], in Lung, Epithelial Cells, Cell Line, Tumor (PMID 26607004)
- 1,2-Dihydroxybenzene-3,5-Disulfonic Acid Disodium Salt inhibits the reaction [[doxorubicin-transferrin conjugate results in decreased cellular response to hydroperoxide] which results in increased abundance of Peroxides], in Hep G2 Cells (PMID 26607004)
- 1,2-Dihydroxybenzene-3,5-Disulfonic Acid Disodium Salt inhibits the reaction [9-bromo-5-(4,5-dimethoxy-1,3-dihydroisobenzofuran-1-yl)-4-methoxy-6-methyl-5,6,7,8-tetrahydro-(1,3)-dioxolo(4,5-g)isoquinoline affects centrosome duplication], in Prostate, Cell Line, Tumor (PMID 22785532)
- 1,2-Dihydroxybenzene-3,5-Disulfonic Acid Disodium Salt inhibits the reaction [Chlorpyrifos results in increased DNA modification], in Bronchi, Epithelial Cells, Cell Line (PMID 29359425)
- 1,2-Dihydroxybenzene-3,5-Disulfonic Acid Disodium Salt inhibits the reaction [[Chlorpyrifos results in increased DNA modification] which results in increased oxidation of Purines], in Bronchi, Epithelial Cells, Cell Line (PMID 29359425)
- 1,2-Dihydroxybenzene-3,5-Disulfonic Acid Disodium Salt inhibits the reaction [[Chlorpyrifos results in increased DNA modification] which results in increased oxidation of Pyrimidines], in Bronchi, Epithelial Cells, Cell Line (PMID 29359425)
- 1,2-Dihydroxybenzene-3,5-Disulfonic Acid Disodium Salt inhibits the reaction [Glyphosate results in increased DNA modification], in Bronchi, Epithelial Cells, Cell Line (PMID 29359425)
- 1,2-Dihydroxybenzene-3,5-Disulfonic Acid Disodium Salt inhibits the reaction [[Glyphosate results in increased DNA modification] which results in increased oxidation of Purines], in Bronchi, Epithelial Cells, Cell Line (PMID 29359425)
- 1,2-Dihydroxybenzene-3,5-Disulfonic Acid Disodium Salt inhibits the reaction [[Glyphosate results in increased DNA modification] which results in increased oxidation of Pyrimidines], in Bronchi, Epithelial Cells, Cell Line (PMID 29359425)
- 1,2-Dihydroxybenzene-3,5-Disulfonic Acid Disodium Salt inhibits the reaction [Doxorubicin results in increased glutathione metabolic process], in Lung, Epithelial Cells, Cell Line, Tumor (PMID 26607004)
- 1,2-Dihydroxybenzene-3,5-Disulfonic Acid Disodium Salt inhibits the reaction [Doxorubicin results in increased glutathione metabolic process], in Hep G2 Cells (PMID 26607004)
- 1,2-Dihydroxybenzene-3,5-Disulfonic Acid Disodium Salt inhibits the reaction [[Doxorubicin results in increased glutathione metabolic process] which results in decreased abundance of Glutathione], in Lung, Epithelial Cells, Cell Line, Tumor (PMID 26607004)
- 1,2-Dihydroxybenzene-3,5-Disulfonic Acid Disodium Salt inhibits the reaction [[Doxorubicin results in increased glutathione metabolic process] which results in decreased abundance of Glutathione], in Hep G2 Cells (PMID 26607004)
- 1,2-Dihydroxybenzene-3,5-Disulfonic Acid Disodium Salt inhibits the reaction [[Doxorubicin results in increased glutathione metabolic process] which results in increased abundance of Glutathione Disulfide], in Lung, Epithelial Cells, Cell Line, Tumor (PMID 26607004)
- 1,2-Dihydroxybenzene-3,5-Disulfonic Acid Disodium Salt inhibits the reaction [[Doxorubicin results in increased glutathione metabolic process] which results in increased abundance of Glutathione Disulfide], in Hep G2 Cells (PMID 26607004)
- 1,2-Dihydroxybenzene-3,5-Disulfonic Acid Disodium Salt inhibits the reaction [doxorubicin-transferrin conjugate results in increased glutathione metabolic process], in Lung, Epithelial Cells, Cell Line, Tumor (PMID 26607004)
- 1,2-Dihydroxybenzene-3,5-Disulfonic Acid Disodium Salt inhibits the reaction [doxorubicin-transferrin conjugate results in increased glutathione metabolic process], in Hep G2 Cells (PMID 26607004)
- 1,2-Dihydroxybenzene-3,5-Disulfonic Acid Disodium Salt inhibits the reaction [[doxorubicin-transferrin conjugate results in increased glutathione metabolic process] which results in decreased abundance of Glutathione], in Lung, Epithelial Cells, Cell Line, Tumor (PMID 26607004)
- 1,2-Dihydroxybenzene-3,5-Disulfonic Acid Disodium Salt inhibits the reaction [[doxorubicin-transferrin conjugate results in increased glutathione metabolic process] which results in decreased abundance of Glutathione], in Hep G2 Cells (PMID 26607004)
- 1,2-Dihydroxybenzene-3,5-Disulfonic Acid Disodium Salt inhibits the reaction [[doxorubicin-transferrin conjugate results in increased glutathione metabolic process] which results in increased abundance of Glutathione Disulfide], in Lung, Epithelial Cells, Cell Line, Tumor (PMID 26607004)
- 1,2-Dihydroxybenzene-3,5-Disulfonic Acid Disodium Salt inhibits the reaction [[doxorubicin-transferrin conjugate results in increased glutathione metabolic process] which results in increased abundance of Glutathione Disulfide], in Hep G2 Cells (PMID 26607004)
- 1,2-Dihydroxybenzene-3,5-Disulfonic Acid Disodium Salt affects glutathione peroxidase activity, in Fibroblasts, Cells, Cultured (PMID 25159844)
- 1,2-Dihydroxybenzene-3,5-Disulfonic Acid Disodium Salt inhibits the reaction [9-bromo-5-(4,5-dimethoxy-1,3-dihydroisobenzofuran-1-yl)-4-methoxy-6-methyl-5,6,7,8-tetrahydro-(1,3)-dioxolo(4,5-g)isoquinoline affects mitotic spindle organization], in Prostate, Cell Line, Tumor (PMID 22785532)
- 1,2-Dihydroxybenzene-3,5-Disulfonic Acid Disodium Salt inhibits the reaction [[bisphenol S affects nitric oxide metabolic process] which results in decreased abundance of Nitric Oxide], in Human Umbilical Vein Endothelial Cells (PMID 39793866)
- [1,2-Dihydroxybenzene-3,5-Disulfonic Acid Disodium Salt inhibits the reaction [Sodium Selenite results in increased abundance of Superoxides]] which results in decreased positive regulation of apoptotic process, in Lung, Cell Line, Tumor (PMID 24535002)
- 1,2-Dihydroxybenzene-3,5-Disulfonic Acid Disodium Salt inhibits the reaction [Sodium Selenite results in increased positive regulation of apoptotic process], in Lung, Cell Line, Tumor (PMID 24535002)
- 1,2-Dihydroxybenzene-3,5-Disulfonic Acid Disodium Salt inhibits the reaction [[Docetaxel co-treated with Rosiglitazone] results in increased positive regulation of cell death], in Breast, Cell Line, Tumor (PMID 23964924)
- 1,2-Dihydroxybenzene-3,5-Disulfonic Acid Disodium Salt inhibits the reaction [[Doxorubicin co-treated with Rosiglitazone] results in increased positive regulation of cell death], in Breast, Cell Line, Tumor (PMID 23964924)
- 1,2-Dihydroxybenzene-3,5-Disulfonic Acid Disodium Salt inhibits the reaction [Doxorubicin results in increased positive regulation of cell death], in Lung, Epithelial Cells, Cell Line, Tumor (PMID 26607004)
- 1,2-Dihydroxybenzene-3,5-Disulfonic Acid Disodium Salt inhibits the reaction [Doxorubicin results in increased positive regulation of cell death], in Hep G2 Cells (PMID 26607004)
- 1,2-Dihydroxybenzene-3,5-Disulfonic Acid Disodium Salt inhibits the reaction [doxorubicin-transferrin conjugate results in increased positive regulation of cell death], in Lung, Epithelial Cells, Cell Line, Tumor (PMID 26607004)
- 1,2-Dihydroxybenzene-3,5-Disulfonic Acid Disodium Salt inhibits the reaction [doxorubicin-transferrin conjugate results in increased positive regulation of cell death], in Hep G2 Cells (PMID 26607004)
- 1,2-Dihydroxybenzene-3,5-Disulfonic Acid Disodium Salt inhibits the reaction [Doxorubicin results in increased positive regulation of reactive oxygen species biosynthetic process], in Lung, Epithelial Cells, Cell Line, Tumor (PMID 26607004)
- 1,2-Dihydroxybenzene-3,5-Disulfonic Acid Disodium Salt inhibits the reaction [Doxorubicin results in increased positive regulation of reactive oxygen species biosynthetic process], in Hep G2 Cells (PMID 26607004)
- 1,2-Dihydroxybenzene-3,5-Disulfonic Acid Disodium Salt inhibits the reaction [doxorubicin-transferrin conjugate results in increased positive regulation of reactive oxygen species biosynthetic process], in Lung, Epithelial Cells, Cell Line, Tumor (PMID 26607004)
- 1,2-Dihydroxybenzene-3,5-Disulfonic Acid Disodium Salt inhibits the reaction [doxorubicin-transferrin conjugate results in increased positive regulation of reactive oxygen species biosynthetic process], in Hep G2 Cells (PMID 26607004)
- 1,2-Dihydroxybenzene-3,5-Disulfonic Acid Disodium Salt inhibits the reaction [[Rosiglitazone co-treated with Docetaxel] results in increased positive regulation of superoxide anion generation], in Breast, Cell Line, Tumor (PMID 23964924)
- 1,2-Dihydroxybenzene-3,5-Disulfonic Acid Disodium Salt inhibits the reaction [[Rosiglitazone co-treated with Doxorubicin] results in increased positive regulation of superoxide anion generation], in Breast, Cell Line, Tumor (PMID 23964924)
- 1,2-Dihydroxybenzene-3,5-Disulfonic Acid Disodium Salt inhibits the reaction [Doxorubicin results in increased reactive nitrogen species metabolic process], in Lung, Epithelial Cells, Cell Line, Tumor (PMID 26607004)
- 1,2-Dihydroxybenzene-3,5-Disulfonic Acid Disodium Salt inhibits the reaction [Doxorubicin results in increased reactive nitrogen species metabolic process], in Hep G2 Cells (PMID 26607004)
- 1,2-Dihydroxybenzene-3,5-Disulfonic Acid Disodium Salt inhibits the reaction [doxorubicin-transferrin conjugate results in increased reactive nitrogen species metabolic process], in Lung, Epithelial Cells, Cell Line, Tumor (PMID 26607004)
- 1,2-Dihydroxybenzene-3,5-Disulfonic Acid Disodium Salt inhibits the reaction [doxorubicin-transferrin conjugate results in increased reactive nitrogen species metabolic process], in Hep G2 Cells (PMID 26607004)
- 1,2-Dihydroxybenzene-3,5-Disulfonic Acid Disodium Salt inhibits the reaction [5-methylselenylmethyl-2'-deoxyuridine results in increased reactive oxygen species biosynthetic process], in HL-60 Cells (PMID 22002103)
- 1,2-Dihydroxybenzene-3,5-Disulfonic Acid Disodium Salt inhibits the reaction [5-phenylselenylmethyl-2'-deoxyuridine results in increased reactive oxygen species biosynthetic process], in HL-60 Cells (PMID 22002103)
- 1,2-Dihydroxybenzene-3,5-Disulfonic Acid Disodium Salt inhibits the reaction [9-bromo-5-(4,5-dimethoxy-1,3-dihydroisobenzofuran-1-yl)-4-methoxy-6-methyl-5,6,7,8-tetrahydro-(1,3)-dioxolo(4,5-g)isoquinoline results in increased reactive oxygen species biosynthetic process], in Prostate, Cell Line, Tumor (PMID 20404319)
- 1,2-Dihydroxybenzene-3,5-Disulfonic Acid Disodium Salt inhibits the reaction [[IGF1 protein co-treated with Estradiol] results in increased reactive oxygen species biosynthetic process], in MCF-7 Cells (PMID 17458902)
- 1,2-Dihydroxybenzene-3,5-Disulfonic Acid Disodium Salt results in decreased reactive oxygen species metabolic process, in Fibroblasts, Cells, Cultured (PMID 25159844)
- 1,2-Dihydroxybenzene-3,5-Disulfonic Acid Disodium Salt inhibits the reaction [Doxorubicin affects regulation of cellular response to oxidative stress], in Lung, Epithelial Cells, Cell Line, Tumor (PMID 26607004)
- 1,2-Dihydroxybenzene-3,5-Disulfonic Acid Disodium Salt inhibits the reaction [Doxorubicin affects regulation of cellular response to oxidative stress], in Hep G2 Cells (PMID 26607004)
- 1,2-Dihydroxybenzene-3,5-Disulfonic Acid Disodium Salt inhibits the reaction [[Doxorubicin affects regulation of cellular response to oxidative stress] which results in decreased abundance of Antioxidants], in Lung, Epithelial Cells, Cell Line, Tumor (PMID 26607004)
- 1,2-Dihydroxybenzene-3,5-Disulfonic Acid Disodium Salt inhibits the reaction [[Doxorubicin affects regulation of cellular response to oxidative stress] which results in decreased abundance of Antioxidants], in Hep G2 Cells (PMID 26607004)
- 1,2-Dihydroxybenzene-3,5-Disulfonic Acid Disodium Salt inhibits the reaction [[Doxorubicin affects regulation of cellular response to oxidative stress] which results in decreased abundance of Sulfhydryl Compounds], in Lung, Epithelial Cells, Cell Line, Tumor (PMID 26607004)
- 1,2-Dihydroxybenzene-3,5-Disulfonic Acid Disodium Salt inhibits the reaction [[Doxorubicin affects regulation of cellular response to oxidative stress] which results in decreased abundance of Sulfhydryl Compounds], in Hep G2 Cells (PMID 26607004)
- 1,2-Dihydroxybenzene-3,5-Disulfonic Acid Disodium Salt inhibits the reaction [doxorubicin-transferrin conjugate affects regulation of cellular response to oxidative stress], in Lung, Epithelial Cells, Cell Line, Tumor (PMID 26607004)
- 1,2-Dihydroxybenzene-3,5-Disulfonic Acid Disodium Salt inhibits the reaction [doxorubicin-transferrin conjugate affects regulation of cellular response to oxidative stress], in Hep G2 Cells (PMID 26607004)
- 1,2-Dihydroxybenzene-3,5-Disulfonic Acid Disodium Salt inhibits the reaction [[doxorubicin-transferrin conjugate affects regulation of cellular response to oxidative stress] which results in decreased abundance of Antioxidants], in Lung, Epithelial Cells, Cell Line, Tumor (PMID 26607004)
- 1,2-Dihydroxybenzene-3,5-Disulfonic Acid Disodium Salt inhibits the reaction [[doxorubicin-transferrin conjugate affects regulation of cellular response to oxidative stress] which results in decreased abundance of Antioxidants], in Hep G2 Cells (PMID 26607004)
- 1,2-Dihydroxybenzene-3,5-Disulfonic Acid Disodium Salt inhibits the reaction [[doxorubicin-transferrin conjugate affects regulation of cellular response to oxidative stress] which results in decreased abundance of Sulfhydryl Compounds], in Lung, Epithelial Cells, Cell Line, Tumor (PMID 26607004)
- 1,2-Dihydroxybenzene-3,5-Disulfonic Acid Disodium Salt inhibits the reaction [[doxorubicin-transferrin conjugate affects regulation of cellular response to oxidative stress] which results in decreased abundance of Sulfhydryl Compounds], in Hep G2 Cells (PMID 26607004)
- 1,2-Dihydroxybenzene-3,5-Disulfonic Acid Disodium Salt inhibits the reaction [Bortezomib results in decreased regulation of mitochondrial membrane potential], in Pancreas, Cell Line, Tumor (PMID 16446371)
- 1,2-Dihydroxybenzene-3,5-Disulfonic Acid Disodium Salt inhibits the reaction [4(2'-aminoethyl)amino-1,8-dimethylimidazo(1,2-a)quinoxaline results in increased response to oxidative stress], in Skin, Cell Line, Tumor (PMID 17395010)
- 1,2-Dihydroxybenzene-3,5-Disulfonic Acid Disodium Salt inhibits the reaction [Bortezomib results in increased response to oxidative stress], in Larynx, Cell Line, Tumor (PMID 15509775)
- 1,2-Dihydroxybenzene-3,5-Disulfonic Acid Disodium Salt inhibits the reaction [Thalidomide analog results in increased response to oxidative stress], in Neuroglia, Cell Line, Tumor (PMID 20525221)
- 1,2-Dihydroxybenzene-3,5-Disulfonic Acid Disodium Salt affects superoxide dismutase activity, in Fibroblasts, Cells, Cultured (PMID 25159844)
